Photosystem I

Organism: Solanum lycopersicum

Subunits
Photosystem I P700 chlorophyll a apoprotein A1 (psaA, UniProt Q2MIA0), EC 1.97.1.12. PsaA and PsaB bind P700, the primary electron donor of photosystem I (PSI), as well as the electron acceptors A0, A1 and FX. PSI is a plastocyanin-ferredoxin oxidoreductase, converting photonic excitation into a charge separation, which transfers an electron from the donor P700 chlorophyll pair to the spectroscopically characterized acceptors A0, A1, FX, FA and FB in turn. Oxidized P700 is reduced on the lumenal side of the thylakoid membrane by plastocyanin.
Photosystem I P700 chlorophyll a apoprotein A2 (psaB, UniProt Q2MIA1), EC 1.97.1.12. PsaA and PsaB bind P700, the primary electron donor of photosystem I (PSI), as well as the electron acceptors A0, A1 and FX. PSI is a plastocyanin-ferredoxin oxidoreductase, converting photonic excitation into a charge separation, which transfers an electron from the donor P700 chlorophyll pair to the spectroscopically characterized acceptors A0, A1, FX, FA and FB in turn. Oxidized P700 is reduced on the lumenal side of the thylakoid membrane by plastocyanin.
Photosystem I iron-sulfur center (psaC, UniProt Q2MI49), EC 1.97.1.12. Apoprotein for the two 4Fe-4S centers FA and FB of photosystem I (PSI); essential for photochemical activity. FB is the terminal electron acceptor of PSI, donating electrons to ferredoxin. The C-terminus interacts with PsaA/B/D and helps assemble the protein into the PSI complex. Required for binding of PsaD and PsaE to PSI. PSI is a plastocyanin-ferredoxin oxidoreductase, converting photonic excitation into a charge separation, which transfers an electron from the donor P700 chlorophyll pair to the spectroscopically characterized acceptors A0, A1, FX, FA and FB in turn.
Photosystem I reaction center subunit II, chloroplastic (psaD, UniProt P12372). PsaD can form complexes with ferredoxin and ferredoxin-oxidoreductase in photosystem I (PS I) reaction center. PSAD may encode the ferredoxin-docking protein.
Photosystem I reaction center subunit IV A, chloroplastic (Solyc06g083680.2, UniProt K4CAM3)
Photosystem I reaction center subunit III, chloroplastic-like (Solyc02g069460.2, UniProt K4B7S8)
Photosystem I reaction center subunit V, chloroplastic (Solyc07g066150.1, UniProt K4CHU1)
Photosystem I reaction center subunit VI, chloroplastic-like (Solyc12g044280.1, UniProt K4DFB6)
Photosystem I reaction center subunit VIII (psaI, UniProt Q2MI90). May help in the organization of the PsaL subunit.
Photosystem I reaction center subunit IX (psaJ, UniProt Q2MI80). May help in the organization of the PsaE and PsaF subunits.
Photosystem I reaction center subunit XI, chloroplastic (Solyc06g082940.2, UniProt K4CAE9)
Photosystem I reaction center subunit N, chloroplastic (Solyc08g013670.2, UniProt K4CJ02)
Photosystem I subunit O (Solyc06g074200.2, UniProt K4C9D8)

Reactions catalysed
Plastocyanin, chloroplastic => Electron